CIQ (Complement component 1, q subcomponents)
Signalling relations curated in SPIKE. Organism: Homo sapiens.
C1q is composed of 18 polypeptide chains: six A-chains, six B-chains, and six C-chains. 

- Complex with members: C1QC, C1QB, C1QA